Causal activity model. Organism: Homo sapiens.

1. activity of EREG [direct assay: PMID 9556621]
   is causally upstream of or within epidermal growth factor receptor signaling pathway [direct assay: PMID 9556621]

2. activity of EREG [direct assay: PMID 28783046]
   is causally upstream of or within ERBB2-EGFR signaling pathway [direct assay: PMID 28783046]

3. activity of EREG [direct assay: PMID 9556621]
   is causally upstream of or within ERBB2-ERBB4 signaling pathway [direct assay: PMID 9556621]

4. activity of EREG [direct assay: PMID 9556621]
   is causally upstream of or within ERBB4-ERBB4 signaling pathway [direct assay: PMID 9556621]

5. transmembrane receptor protein tyrosine kinase activator activity, enabled by EREG [direct assay: PMID 28783046]

6. receptor ligand activity, enabled by EREG [direct assay: PMID 9556621]
Other statements:
- EREG
- receptor ligand activity

Gene products: EREG

Model: EREG (HGNC:3443)